Pathway figure: Radiation Resistance: A Matter of Transcription Factors
Paper: Radiation Resistance: A Matter of Transcription Factors. Chiara Galeaz, et al. Front Oncol. 2021;11:662840. PMC8204019, F3
Automatic matches of the figure's words to Homo sapiens gene names (unchecked): TNF, ATM, XIAP, ICAM1, CCNB1, CCND1

Caption: Schematic representation of the radiation-induced NF-κB signaling network. The activation of NF-κB is mediated by different stimuli: (A) the EGFR signaling pathway, especially through the activity of HER2; (B) the radiation-induced cytokines; and (C) DSBs generated by IR-induced ROS. The transcriptional program of NF-κB leads to several downstream events, which result in enhanced aggressiveness, increased survival and better fitness of cancer cells.
